Causal activity model. Organism: Mus musculus.

1. activity of Fkrp [mutant phenotype: PMID 21900571]
   occurs in: eye [PMID 21900571]
   is causally upstream of or within intracellular protein localization [mutant phenotype: PMID 21900571]

2. activity of Fkrp [mutant phenotype: PMID 21900571]
   occurs in: brain [PMID 21900571]
   is causally upstream of or within intracellular protein localization [mutant phenotype: PMID 21900571]

Gene products: Fkrp

Model: Fkrp mouse PMID:21900571